Relations of Homo sapiens RFWD3 in PhosphoSitePlus, through Pathway Commons

RFWD3 has its phosphorylation controlled by ATM [PMID 17478428].